Published model iCR744: Anaplerotic Reactions
Organism: an organism that the file does not name
5 reactions and 6 genes.
The model file names no subsystems; reactions are grouped by the subsystem or pathway that their identifiers have in BiGG, VMH, KEGG or MetaCyc, so a group may be only a fragment of its pathway.

- icit => glx + succ in the cytoplasm. Isocitrate lyase (EC 4.1.3.1), encoded by Rfer_1335.
- accoa + glx + h2o => coa + h + mal-L in the cytoplasm. malate synthase (EC 2.3.3.9), encoded by Rfer_3581.
- mal-L + nadp => co2 + nadph + pyr in the cytoplasm. malic enzyme (NADP) (EC 1.1.1.40), encoded by Rfer_1424 or Rfer_0093.
- h2o + ppi => h + 2 pi in the cytoplasm. inorganic diphosphatase (EC 3.6.1.1), encoded by Rfer_1473.
- co2 + h2o + pep => h + oaa + pi in the cytoplasm. phosphoenolpyruvate carboxylase (EC 4.1.1.31), encoded by Rfer_1714.